decanaldehyde
Rattus norvegicus, Comparative Toxicogenomics Database, MeSH C021170

Interactions in context:
- ALDH1A2 protein results in increased oxidation of decanaldehyde (PMID 23220587)

Effects on cell and tissue processes:
- [linsidomine results in increased lipid catabolic process] which results in increased abundance of decanaldehyde, in Myocytes, Cardiac, Cells, Cultured (PMID 28086193)
